Organism: Homo sapiens

Steps in order:

Reaction 1: Phosphorylation
MEK1/2(MKK1/2) -> MEK1/2(MKK1/2)_p {phosphorylated}
Location: cytosol
Enzyme or catalyst: Raf
Where:
  MEK1/2(MKK1/2): any of MAP2K2, MAP2K1
  MEK1/2(MKK1/2)_p: any of MAP2K2, MAP2K1
  Raf: any of RAF1, BRAF, ARAF
PMID: 16111545, 15689573, 15082862
Leads to: step 2

Reaction 2: Phosphorylation
ERK1/2 -> ERK1/2_p {phosphorylated}
Location: cytosol
Enzyme or catalyst: MEK1/2(MKK1/2)_p {phosphorylated}
Where:
  ERK1/2: any of MAPK3, MAPK1
  ERK1/2_p: any of MAPK3, MAPK1
PMID: 16111545, 15689573, 15082862
Leads to: step 3

Reaction 3: Translocation
ERK1/2_p {phosphorylated} [cytosol] -> ERK1/2_p {phosphorylated} [nucleus]
PMID: 15689573
Leads to: step 4

Reaction 4: Phosphorylation
ETS -> ETS_p
Location: nucleus
Enzyme or catalyst: ERK1/2_p {phosphorylated}
Where:
  ETS: any of ELK4, ETS1, SPI1, ELK3, ETV6, ETV5, ETS2, ELK1, FLI1, ERG
  ETS_p: any of ELK4, ETS1, SPI1, ELK3, ETV6, ETV5, ETS2, ELK1, FLI1, ERG
PMID: 15082862

Genes (17): ARAF, BRAF, ELK1, ELK3, ELK4, ERG, ETS1, ETS2, ETV5, ETV6, FLI1, MAP2K1, MAP2K2, MAPK1, MAPK3, RAF1, SPI1

Pathway: ERK cascade ( FGF signaling pathway )
INOH (Pathway Commons 12) MI0024047

PMID: 15082862